Caption: a Overview pathway enrichment analysis for metabolites suggested by MetPA. b Metabolic pathway diagram showing altered metabolites in PCOS with the fungal ball. An upward (downward) arrow indicated a significantly higher (lower) level in the metabolite list (p < 0.05). PE: phosphatidylethanolamines; DG: diacylglycerol; CDP-DG: CDP-diacylglycerol; PG: phosphatidylglycerol; PGP: phosphatidylglycerolphosphate; PS: phosphatidylserine; PC: phosphatidylcholine; LysoPC: lysophosphatidylcholine; S1P: sphingosine-1-phosphate; SM: sphingomyelin; Cer: ceramide; SPH: sphingosine; DihCer: dihydroceramide; DiSPH: dihydrosphingosine
Paper: Analysis of metabolites of fungal balls in the paranasal sinuses. Xiaoqing Zhang, et al. BMC Infect Dis. 2022;22:733. PMC9472387, F3
Pathway figure: Analysis of metabolites of fungal balls in the paranasal sinuses
